CDKN1C: innate immunity interactions
Curated in InnateDB. Organism: Homo sapiens.

HES1 physically associates with CDKN1C promoter (physical association; CDKN1C DNA). chromatin immunoprecipitation assay, hepatocyte, hepatoma cell line, PMID 22705236